Curated chemical-gene interactions, Comparative Toxicogenomics Database
Organism: Platichthys flesus

Interactions in context:
- [Atrazine co-treated with Diuron co-treated with the compound] results in decreased expression of AMBP mRNA (PMID 16532367)
- [Atrazine co-treated with Diuron co-treated with the compound] results in increased expression of APOA1 mRNA (PMID 16532367)
- [Atrazine co-treated with Diuron co-treated with the compound] results in increased expression of APOH mRNA (PMID 16532367)
- [Atrazine co-treated with Diuron co-treated with the compound] results in increased expression of ATP6 mRNA (PMID 16532367)
- [Atrazine co-treated with Diuron co-treated with the compound] results in increased expression of BCP mRNA (PMID 16532367)
- [Atrazine co-treated with Diuron co-treated with the compound] results in increased expression of BETATUB56D mRNA (PMID 16532367)
- [Atrazine co-treated with Diuron co-treated with the compound] results in increased expression of CFL1 mRNA (PMID 16532367)
- [Atrazine co-treated with Diuron co-treated with the compound] results in increased expression of COX1 mRNA (PMID 16532367)
- [Atrazine co-treated with Diuron co-treated with the compound] results in increased expression of COX2 mRNA (PMID 16532367)
- [Atrazine co-treated with Diuron co-treated with the compound] results in increased expression of COX3 mRNA (PMID 16532367)
- [Atrazine co-treated with Diuron co-treated with the compound] results in increased expression of EEF1D mRNA (PMID 16532367)
- [Atrazine co-treated with Diuron co-treated with the compound] results in decreased expression of EEF2 mRNA (PMID 16532367)
- [Atrazine co-treated with Diuron co-treated with the compound] results in increased expression of ELOC mRNA (PMID 16532367)
- [Atrazine co-treated with Diuron co-treated with the compound] results in decreased expression of FGB mRNA (PMID 16532367)
- [Atrazine co-treated with Diuron co-treated with the compound] results in decreased expression of FGG mRNA (PMID 16532367)
- [Atrazine co-treated with Diuron co-treated with the compound] results in decreased expression of GAPDH mRNA (PMID 16532367)
- [Atrazine co-treated with Diuron co-treated with the compound] results in increased expression of GSN mRNA (PMID 16532367)
- [Atrazine co-treated with Diuron co-treated with the compound] results in increased expression of HBB mRNA (PMID 16532367)
- [Atrazine co-treated with Diuron co-treated with the compound] results in decreased expression of MHC mRNA (PMID 16532367)
- [Atrazine co-treated with Diuron co-treated with the compound] results in increased expression of ND1 mRNA (PMID 16532367)
- [Atrazine co-treated with Diuron co-treated with the compound] results in increased expression of NDUFB1 mRNA (PMID 16532367)
- [Atrazine co-treated with Diuron co-treated with the compound] results in increased expression of PGLYRP1 mRNA (PMID 16532367)
- [Atrazine co-treated with Diuron co-treated with the compound] results in decreased expression of PRSS2 mRNA (PMID 16532367)
- [Atrazine co-treated with Diuron co-treated with the compound] results in decreased expression of PVALB mRNA (PMID 16532367)
- [Atrazine co-treated with Diuron co-treated with the compound] results in decreased expression of PVALB3 mRNA (PMID 16532367)
- [Atrazine co-treated with Diuron co-treated with the compound] results in increased expression of RPL10 mRNA (PMID 16532367)
- [Atrazine co-treated with Diuron co-treated with the compound] results in decreased expression of RPL13A mRNA (PMID 16532367)
- [Atrazine co-treated with Diuron co-treated with the compound] results in decreased expression of RPL19 mRNA (PMID 16532367)
- [Atrazine co-treated with Diuron co-treated with the compound] results in increased expression of RPL22 mRNA (PMID 16532367)
- [Atrazine co-treated with Diuron co-treated with the compound] results in decreased expression of RPL23 mRNA (PMID 16532367)
- [Atrazine co-treated with Diuron co-treated with the compound] results in decreased expression of RPL24 mRNA (PMID 16532367)
- [Atrazine co-treated with Diuron co-treated with the compound] results in decreased expression of RPL28 mRNA (PMID 16532367)
- [Atrazine co-treated with Diuron co-treated with the compound] results in increased expression of RPL6 mRNA (PMID 16532367)
- [Atrazine co-treated with Diuron co-treated with the compound] results in decreased expression of RPL7 mRNA (PMID 16532367)
- [Atrazine co-treated with Diuron co-treated with the compound] results in increased expression of RPL9 mRNA (PMID 16532367)
- [Atrazine co-treated with Diuron co-treated with the compound] results in decreased expression of RPLP2 mRNA (PMID 16532367)
- [Atrazine co-treated with Diuron co-treated with the compound] results in decreased expression of RPS13 mRNA (PMID 16532367)
- [Atrazine co-treated with Diuron co-treated with the compound] results in decreased expression of RPS18 mRNA (PMID 16532367)
- [Atrazine co-treated with Diuron co-treated with the compound] results in decreased expression of RPS19 mRNA (PMID 16532367)
- [Atrazine co-treated with Diuron co-treated with the compound] results in decreased expression of RPS2 mRNA (PMID 16532367)
- [Atrazine co-treated with Diuron co-treated with the compound] results in decreased expression of RPS20 mRNA (PMID 16532367)
- [Atrazine co-treated with Diuron co-treated with the compound] results in decreased expression of RPS25 mRNA (PMID 16532367)
- [Atrazine co-treated with Diuron co-treated with the compound] results in increased expression of RPS3A mRNA (PMID 16532367)
- [Atrazine co-treated with Diuron co-treated with the compound] results in increased expression of RPS4 mRNA (PMID 16532367)
- [Atrazine co-treated with Diuron co-treated with the compound] results in decreased expression of RPS7 mRNA (PMID 16532367)
- [Atrazine co-treated with Diuron co-treated with the compound] results in increased expression of RPS8 mRNA (PMID 16532367)
- [Atrazine co-treated with Diuron co-treated with the compound] results in increased expression of TF mRNA (PMID 16532367)
- [Atrazine co-treated with Diuron co-treated with the compound] results in decreased expression of TM1 mRNA (PMID 16532367)
- [Atrazine co-treated with Diuron co-treated with the compound] results in increased expression of TM2D3 mRNA (PMID 16532367)
- [Atrazine co-treated with Diuron co-treated with the compound] results in decreased expression of TNNT3 mRNA (PMID 16532367)

Compound: isoproturon (MeSH C028904)
